lipopolysaccharide, Escherichia coli O111 B4 (part 4 of 5)
Homo sapiens, Comparative Toxicogenomics Database, MeSH C440499

- Peptides inhibits the reaction [lipopolysaccharide, Escherichia coli O111 B4 results in increased phosphorylation of RELA protein] (PMID 29348435)
- Phenobarbital inhibits the reaction [lipopolysaccharide, Escherichia coli O111 B4 results in increased localization of and results in increased activity of RELA protein] (PMID 10700573)
- Phenytoin inhibits the reaction [lipopolysaccharide, Escherichia coli O111 B4 results in increased localization of and results in increased activity of RELA protein] (PMID 10700573)
- Valproic Acid inhibits the reaction [lipopolysaccharide, Escherichia coli O111 B4 results in increased localization of and results in increased activity of RELA protein] (PMID 10700573)
- alkannin inhibits the reaction [lipopolysaccharide, Escherichia coli O111 B4 results in increased expression of RHO mRNA] (PMID 30924981)
- alkannin inhibits the reaction [lipopolysaccharide, Escherichia coli O111 B4 results in increased expression of RHO protein] (PMID 30924981)
- Dexamethasone inhibits the reaction [lipopolysaccharide, Escherichia coli O111 B4 results in increased expression of RHO mRNA] (PMID 30924981)
- Dexamethasone inhibits the reaction [lipopolysaccharide, Escherichia coli O111 B4 results in increased expression of RHO protein] (PMID 30924981)
- fasudil inhibits the reaction [lipopolysaccharide, Escherichia coli O111 B4 results in increased expression of RHO mRNA] (PMID 30924981)
- fasudil inhibits the reaction [lipopolysaccharide, Escherichia coli O111 B4 results in increased expression of RHO protein] (PMID 30924981)
- RIGI protein affects the reaction [lipopolysaccharide, Escherichia coli O111 B4 results in increased expression of SELE mRNA] (PMID 27183587)
- RIGI protein affects the reaction [lipopolysaccharide, Escherichia coli O111 B4 results in increased expression of VCAM1 mRNA] (PMID 27183587)
- alkannin inhibits the reaction [lipopolysaccharide, Escherichia coli O111 B4 results in increased expression of ROCK1 mRNA] (PMID 30924981)
- alkannin inhibits the reaction [lipopolysaccharide, Escherichia coli O111 B4 results in increased expression of ROCK1 protein] (PMID 30924981)
- Dexamethasone inhibits the reaction [lipopolysaccharide, Escherichia coli O111 B4 results in increased expression of ROCK1 mRNA] (PMID 30924981)
- Dexamethasone inhibits the reaction [lipopolysaccharide, Escherichia coli O111 B4 results in increased expression of ROCK1 protein] (PMID 30924981)
- fasudil inhibits the reaction [lipopolysaccharide, Escherichia coli O111 B4 results in increased expression of ROCK1 mRNA] (PMID 30924981)
- fasudil inhibits the reaction [lipopolysaccharide, Escherichia coli O111 B4 results in increased expression of ROCK1 protein] (PMID 30924981)
- alkannin inhibits the reaction [lipopolysaccharide, Escherichia coli O111 B4 results in increased expression of ROCK2 mRNA] (PMID 30924981)
- alkannin inhibits the reaction [lipopolysaccharide, Escherichia coli O111 B4 results in increased expression of ROCK2 protein] (PMID 30924981)
- Dexamethasone inhibits the reaction [lipopolysaccharide, Escherichia coli O111 B4 results in increased expression of ROCK2 mRNA] (PMID 30924981)
- Dexamethasone inhibits the reaction [lipopolysaccharide, Escherichia coli O111 B4 results in increased expression of ROCK2 protein] (PMID 30924981)
- fasudil inhibits the reaction [lipopolysaccharide, Escherichia coli O111 B4 results in increased expression of ROCK2 mRNA] (PMID 30924981)
- fasudil inhibits the reaction [lipopolysaccharide, Escherichia coli O111 B4 results in increased expression of ROCK2 protein] (PMID 30924981)
- kaempferol inhibits the reaction [lipopolysaccharide, Escherichia coli O111 B4 results in decreased expression of S1PR1 protein] (PMID 38823539)
- adenosine-3',5'-cyclic phosphorothioate inhibits the reaction [lipopolysaccharide, Escherichia coli O111 B4 results in increased expression of SELE protein] (PMID 8780174)
- aspalathin inhibits the reaction [lipopolysaccharide, Escherichia coli O111 B4 results in increased expression of SELE mRNA] (PMID 25655391)
- aspalathin inhibits the reaction [lipopolysaccharide, Escherichia coli O111 B4 results in increased expression of SELE protein] (PMID 25655391)
- [Colforsin co-treated with Rolipram] inhibits the reaction [lipopolysaccharide, Escherichia coli O111 B4 results in increased expression of SELE protein] (PMID 8780174)
- lipopolysaccharide, Escherichia coli O111 B4 inhibits the reaction [lipopolysaccharide, Escherichia coli O111 B4 results in increased expression of SELE mRNA] (PMID 12794122)
- lipopolysaccharide, Escherichia coli O111 B4 inhibits the reaction [lipopolysaccharide, Escherichia coli O111 B4 results in increased expression of SELE protein] (PMID 12794122)
- Methylthiouracil inhibits the reaction [lipopolysaccharide, Escherichia coli O111 B4 results in increased expression of SELE mRNA] (PMID 26298005)
- Methylthiouracil inhibits the reaction [lipopolysaccharide, Escherichia coli O111 B4 results in increased expression of SELE protein] (PMID 26298005)
- nothofagin inhibits the reaction [lipopolysaccharide, Escherichia coli O111 B4 results in increased expression of SELE mRNA] (PMID 25655391)
- nothofagin inhibits the reaction [lipopolysaccharide, Escherichia coli O111 B4 results in increased expression of SELE protein] (PMID 25655391)
- TLR4 protein affects the reaction [lipopolysaccharide, Escherichia coli O111 B4 results in increased expression of SELE mRNA] (PMID 27183587)
- lipopolysaccharide, Escherichia coli O111 B4 promotes the reaction [lipopolysaccharide, Escherichia coli O111 B4 results in increased expression of SOD2 protein] (PMID 12794122)
- kaempferol inhibits the reaction [lipopolysaccharide, Escherichia coli O111 B4 results in decreased expression of SPHK1 protein] (PMID 38823539)
- Methylthiouracil inhibits the reaction [lipopolysaccharide, Escherichia coli O111 B4 results in increased phosphorylation of STAT1 protein] (PMID 26298005)
- Methylthiouracil inhibits the reaction [lipopolysaccharide, Escherichia coli O111 B4 results in increased phosphorylation of STAT3 protein] (PMID 26298005)
- lipopolysaccharide, Escherichia coli O111 B4 results in increased expression of and results in increased activity of STS protein (PMID 26220752)
- prolinedithiocarbamate inhibits the reaction [lipopolysaccharide, Escherichia coli O111 B4 results in increased expression of STS protein] (PMID 26220752)
- dabrafenib inhibits the reaction [lipopolysaccharide, Escherichia coli O111 B4 results in increased expression of TGFBI mRNA] (PMID 29042256)
- dabrafenib inhibits the reaction [lipopolysaccharide, Escherichia coli O111 B4 results in increased secretion of TGFBI protein] (PMID 29042256)
- Triterpenes inhibits the reaction [lipopolysaccharide, Escherichia coli O111 B4 results in increased expression of TGFBI mRNA] (PMID 27287417)
- Triterpenes inhibits the reaction [lipopolysaccharide, Escherichia coli O111 B4 results in increased secretion of TGFBI protein] (PMID 27287417)
- kaempferol inhibits the reaction [lipopolysaccharide, Escherichia coli O111 B4 results in decreased expression of TJP1 protein] (PMID 38823539)
- aspalathin inhibits the reaction [lipopolysaccharide, Escherichia coli O111 B4 results in increased expression of TLR4 protein] (PMID 25655391)
- Methylthiouracil inhibits the reaction [lipopolysaccharide, Escherichia coli O111 B4 results in increased expression of TLR4 protein] (PMID 26298005)
- MitoTEMPO inhibits the reaction [lipopolysaccharide, Escherichia coli O111 B4 results in increased expression of TLR4 protein] (PMID 21767162)
- nothofagin inhibits the reaction [lipopolysaccharide, Escherichia coli O111 B4 results in increased expression of TLR4 protein] (PMID 25655391)
- pelargonidin inhibits the reaction [lipopolysaccharide, Escherichia coli O111 B4 results in increased expression of TLR4 protein] (PMID 30753810)
- 2-(2-amino-3-methoxyphenyl)-4H-1-benzopyran-4-one inhibits the reaction [lipopolysaccharide, Escherichia coli O111 B4 results in increased expression of TNF mRNA] (PMID 15302094)
- 2,3-dialdehydocellulose inhibits the reaction [lipopolysaccharide, Escherichia coli O111 B4 results in increased expression of TNF mRNA] (PMID 21354485)
- 2-Propanol inhibits the reaction [lipopolysaccharide, Escherichia coli O111 B4 results in increased secretion of TNF protein] (PMID 22020770)
- [Adenosine Triphosphate co-treated with lipopolysaccharide, Escherichia coli O111 B4] results in increased secretion of TNF protein (PMID 37001609)
- alkannin inhibits the reaction [lipopolysaccharide, Escherichia coli O111 B4 results in increased expression of TNF protein] (PMID 30924981)
- aspalathin inhibits the reaction [lipopolysaccharide, Escherichia coli O111 B4 results in increased expression of TNF protein] (PMID 25655391)
- [Calcitriol co-treated with lipopolysaccharide, Escherichia coli O111 B4] results in increased secretion of TNF protein (PMID 20089671)
- Cellulose analog inhibits the reaction [lipopolysaccharide, Escherichia coli O111 B4 results in increased expression of TNF mRNA] (PMID 21354485)
- cinnamaldehyde inhibits the reaction [lipopolysaccharide, Escherichia coli O111 B4 results in increased secretion of TNF protein] (PMID 17868967)
- Desipramine inhibits the reaction [lipopolysaccharide, Escherichia coli O111 B4 results in increased expression of TNF protein] (PMID 17477857)
- Dexamethasone inhibits the reaction [lipopolysaccharide, Escherichia coli O111 B4 results in increased expression of TNF protein] (PMID 30924981)
- [EVP 4593 co-treated with Verteporfin] inhibits the reaction [lipopolysaccharide, Escherichia coli O111 B4 results in increased expression of TNF mRNA] (PMID 31812773)
- EVP 4593 inhibits the reaction [lipopolysaccharide, Escherichia coli O111 B4 results in increased expression of TNF mRNA] (PMID 31812773)
- fasudil inhibits the reaction [lipopolysaccharide, Escherichia coli O111 B4 results in increased expression of TNF protein] (PMID 30924981)
- Fluoxetine inhibits the reaction [lipopolysaccharide, Escherichia coli O111 B4 results in increased expression of TNF protein] (PMID 17477857)
- hydroxysafflor yellow A inhibits the reaction [[Adenosine Triphosphate co-treated with lipopolysaccharide, Escherichia coli O111 B4] results in increased secretion of TNF protein] (PMID 37001609)
- IkK-16 compound promotes the reaction [lipopolysaccharide, Escherichia coli O111 B4 inhibits the reaction [lipopolysaccharide, Escherichia coli O111 B4 results in increased expression of TNF protein]] (PMID 29126656)
- [lipopolysaccharide, Escherichia coli O111 B4 co-treated with Tetradecanoylphorbol Acetate] results in increased secretion of TNF protein (PMID 23680697)
- lipopolysaccharide, Escherichia coli O111 B4 inhibits the reaction [lipopolysaccharide, Escherichia coli O111 B4 results in increased expression of TNF protein] (PMID 29126656)
- Methylthiouracil inhibits the reaction [lipopolysaccharide, Escherichia coli O111 B4 results in increased expression of TNF protein] (PMID 26298005)
- microcrystalline cellulose inhibits the reaction [lipopolysaccharide, Escherichia coli O111 B4 results in increased expression of TNF mRNA] (PMID 21354485)
- microcrystalline cellulose inhibits the reaction [lipopolysaccharide, Escherichia coli O111 B4 results in increased secretion of TNF protein] (PMID 21354485)
- N,N,N',N'-tetrakis(2-pyridylmethyl)ethylenediamine promotes the reaction [[Calcitriol co-treated with lipopolysaccharide, Escherichia coli O111 B4] results in increased secretion of TNF protein] (PMID 20089671)
- nothofagin inhibits the reaction [lipopolysaccharide, Escherichia coli O111 B4 results in increased expression of TNF protein] (PMID 25655391)
- pelargonidin inhibits the reaction [lipopolysaccharide, Escherichia coli O111 B4 results in increased secretion of TNF protein] (PMID 30753810)
- phenylhydrazine analog inhibits the reaction [lipopolysaccharide, Escherichia coli O111 B4 results in increased secretion of TNF protein] (PMID 26549477)
- Polymyxin B inhibits the reaction [lipopolysaccharide, Escherichia coli O111 B4 results in increased secretion of TNF protein] (PMID 29348435)
- Resveratrol inhibits the reaction [lipopolysaccharide, Escherichia coli O111 B4 results in increased expression of TNF mRNA] (PMID 9974427)
- Valproic Acid inhibits the reaction [lipopolysaccharide, Escherichia coli O111 B4 results in increased expression of TNF protein] (PMID 10700573)
- Verteporfin inhibits the reaction [lipopolysaccharide, Escherichia coli O111 B4 results in increased expression of TNF mRNA] (PMID 31812773)
- Diethylhexyl Phthalate inhibits the reaction [lipopolysaccharide, Escherichia coli O111 B4 results in increased expression of TNFAIP3 protein] (PMID 28673093)
- lipopolysaccharide, Escherichia coli O111 B4 promotes the reaction [nickel chloride results in increased expression of TSLP protein] (PMID 24670797)
- nickel chloride promotes the reaction [lipopolysaccharide, Escherichia coli O111 B4 results in increased expression of TSLP protein] (PMID 24670797)
- aspalathin inhibits the reaction [lipopolysaccharide, Escherichia coli O111 B4 results in increased expression of VCAM1 mRNA] (PMID 25655391)
- aspalathin inhibits the reaction [lipopolysaccharide, Escherichia coli O111 B4 results in increased expression of VCAM1 protein] (PMID 25655391)
- lipopolysaccharide, Escherichia coli O111 B4 inhibits the reaction [lipopolysaccharide, Escherichia coli O111 B4 results in increased expression of VCAM1 mRNA] (PMID 12794122)
- lipopolysaccharide, Escherichia coli O111 B4 inhibits the reaction [lipopolysaccharide, Escherichia coli O111 B4 results in increased expression of VCAM1 protein] (PMID 12794122)
- Methylthiouracil inhibits the reaction [lipopolysaccharide, Escherichia coli O111 B4 results in increased expression of VCAM1 mRNA] (PMID 26298005)
- Methylthiouracil inhibits the reaction [lipopolysaccharide, Escherichia coli O111 B4 results in increased expression of VCAM1 protein] (PMID 26298005)
- nothofagin inhibits the reaction [lipopolysaccharide, Escherichia coli O111 B4 results in increased expression of VCAM1 mRNA] (PMID 25655391)
- nothofagin inhibits the reaction [lipopolysaccharide, Escherichia coli O111 B4 results in increased expression of VCAM1 protein] (PMID 25655391)
- pelargonidin inhibits the reaction [lipopolysaccharide, Escherichia coli O111 B4 results in increased expression of VCAM1 mRNA] (PMID 30753810)
- pelargonidin inhibits the reaction [lipopolysaccharide, Escherichia coli O111 B4 results in increased expression of VCAM1 protein] (PMID 30753810)
- 1,1-dimethylbutyl-1-deoxy-Delta(9)-THC inhibits the reaction [lipopolysaccharide, Escherichia coli O111 B4 results in increased secretion of VEGFA protein] (PMID 26467187)
- AM 251 inhibits the reaction [arachidonyl-2-chloroethylamide inhibits the reaction [lipopolysaccharide, Escherichia coli O111 B4 results in increased secretion of VEGFA protein]] (PMID 26467187)
- arachidonyl-2-chloroethylamide inhibits the reaction [lipopolysaccharide, Escherichia coli O111 B4 results in increased secretion of VEGFA protein] (PMID 26467187)
- iodopravadoline inhibits the reaction [1,1-dimethylbutyl-1-deoxy-Delta(9)-THC inhibits the reaction [lipopolysaccharide, Escherichia coli O111 B4 results in increased secretion of VEGFA protein]] (PMID 26467187)
- 1,1-dimethylbutyl-1-deoxy-Delta(9)-THC inhibits the reaction [lipopolysaccharide, Escherichia coli O111 B4 results in increased secretion of VEGFC protein] (PMID 26467187)
- AM 251 inhibits the reaction [arachidonyl-2-chloroethylamide inhibits the reaction [lipopolysaccharide, Escherichia coli O111 B4 results in increased secretion of VEGFC protein]] (PMID 26467187)
- arachidonyl-2-chloroethylamide inhibits the reaction [lipopolysaccharide, Escherichia coli O111 B4 results in increased secretion of VEGFC protein] (PMID 26467187)
- iodopravadoline inhibits the reaction [1,1-dimethylbutyl-1-deoxy-Delta(9)-THC inhibits the reaction [lipopolysaccharide, Escherichia coli O111 B4 results in increased secretion of VEGFC protein]] (PMID 26467187)
- mangiferin affects the reaction [lipopolysaccharide, Escherichia coli O111 B4 affects the expression of VIM protein] (PMID 32420661)

Effects on cell and tissue processes:
- aspalathin inhibits the reaction [lipopolysaccharide, Escherichia coli O111 B4 results in decreased actin filament bundle organization], in Human Umbilical Vein Endothelial Cells (PMID 25655391)
- lipopolysaccharide, Escherichia coli O111 B4 results in decreased actin filament bundle organization, in Human Umbilical Vein Endothelial Cells (PMID 25655391)
- nothofagin inhibits the reaction [lipopolysaccharide, Escherichia coli O111 B4 results in decreased actin filament bundle organization], in Human Umbilical Vein Endothelial Cells (PMID 25655391)
- [Adenosine Triphosphate co-treated with lipopolysaccharide, Escherichia coli O111 B4] affects amino acid metabolic process, in THP-1 Cells (PMID 37001609)
- [[Adenosine Triphosphate co-treated with lipopolysaccharide, Escherichia coli O111 B4] affects amino acid metabolic process] which results in increased abundance of Lysine, in THP-1 Cells (PMID 37001609)
- [[Adenosine Triphosphate co-treated with lipopolysaccharide, Escherichia coli O111 B4] affects amino acid metabolic process] which results in increased abundance of Tyrosine, in THP-1 Cells (PMID 37001609)
- [Adenosine Triphosphate co-treated with lipopolysaccharide, Escherichia coli O111 B4 co-treated with hydroxysafflor yellow A] affects amino acid metabolic process, in THP-1 Cells (PMID 37001609)
- [[Adenosine Triphosphate co-treated with lipopolysaccharide, Escherichia coli O111 B4 co-treated with hydroxysafflor yellow A] affects amino acid metabolic process] which results in increased abundance of Lysine, in THP-1 Cells (PMID 37001609)
- [[Adenosine Triphosphate co-treated with lipopolysaccharide, Escherichia coli O111 B4 co-treated with hydroxysafflor yellow A] affects amino acid metabolic process] which results in increased abundance of Tyrosine, in THP-1 Cells (PMID 37001609)
- lipopolysaccharide, Escherichia coli O111 B4 results in increased apoptotic process, in Lung, Endothelial Cells (PMID 33049095)
- MIR330 mRNA inhibits the reaction [lipopolysaccharide, Escherichia coli O111 B4 results in increased apoptotic process], in Lung, Endothelial Cells (PMID 33049095)
- PRNCR1 mRNA promotes the reaction [lipopolysaccharide, Escherichia coli O111 B4 results in increased apoptotic process], in Lung, Endothelial Cells (PMID 33049095)
- [Adenosine Triphosphate co-treated with lipopolysaccharide, Escherichia coli O111 B4] affects carbohydrate metabolic process, in THP-1 Cells (PMID 37001609)
- [[Adenosine Triphosphate co-treated with lipopolysaccharide, Escherichia coli O111 B4] affects carbohydrate metabolic process] which results in increased abundance of Galactose, in THP-1 Cells (PMID 37001609)
- [[Adenosine Triphosphate co-treated with lipopolysaccharide, Escherichia coli O111 B4] affects carbohydrate metabolic process] which results in increased abundance of Glucose-6-Phosphate, in THP-1 Cells (PMID 37001609)
- [Adenosine Triphosphate co-treated with lipopolysaccharide, Escherichia coli O111 B4 co-treated with hydroxysafflor yellow A] affects carbohydrate metabolic process, in THP-1 Cells (PMID 37001609)
- [[Adenosine Triphosphate co-treated with lipopolysaccharide, Escherichia coli O111 B4 co-treated with hydroxysafflor yellow A] affects carbohydrate metabolic process] which results in increased abundance of Galactose, in THP-1 Cells (PMID 37001609)
- [[Adenosine Triphosphate co-treated with lipopolysaccharide, Escherichia coli O111 B4 co-treated with hydroxysafflor yellow A] affects carbohydrate metabolic process] which results in increased abundance of Glucose-6-Phosphate, in THP-1 Cells (PMID 37001609)
- [Adenosine Triphosphate co-treated with lipopolysaccharide, Escherichia coli O111 B4] affects carboxylic acid metabolic process, in THP-1 Cells (PMID 37001609)
- [[Adenosine Triphosphate co-treated with lipopolysaccharide, Escherichia coli O111 B4] affects carboxylic acid metabolic process] which results in increased abundance of 3-Hydroxybutyric Acid, in THP-1 Cells (PMID 37001609)
- [[Adenosine Triphosphate co-treated with lipopolysaccharide, Escherichia coli O111 B4] affects carboxylic acid metabolic process] which results in increased abundance of alpha-keto-beta-methylvaleric acid, in THP-1 Cells (PMID 37001609)
- [[Adenosine Triphosphate co-treated with lipopolysaccharide, Escherichia coli O111 B4] affects carboxylic acid metabolic process] which results in increased abundance of alpha-ketoisocaproic acid, in THP-1 Cells (PMID 37001609)
- [[Adenosine Triphosphate co-treated with lipopolysaccharide, Escherichia coli O111 B4] affects carboxylic acid metabolic process] which results in increased abundance of malic acid, in THP-1 Cells (PMID 37001609)
- [[Adenosine Triphosphate co-treated with lipopolysaccharide, Escherichia coli O111 B4] affects carboxylic acid metabolic process] which results in increased abundance of Succinic Acid, in THP-1 Cells (PMID 37001609)
- [Adenosine Triphosphate co-treated with lipopolysaccharide, Escherichia coli O111 B4 co-treated with hydroxysafflor yellow A] affects carboxylic acid metabolic process, in THP-1 Cells (PMID 37001609)
- [[Adenosine Triphosphate co-treated with lipopolysaccharide, Escherichia coli O111 B4 co-treated with hydroxysafflor yellow A] affects carboxylic acid metabolic process] which results in increased abundance of 3-Hydroxybutyric Acid, in THP-1 Cells (PMID 37001609)
- [[Adenosine Triphosphate co-treated with lipopolysaccharide, Escherichia coli O111 B4 co-treated with hydroxysafflor yellow A] affects carboxylic acid metabolic process] which results in increased abundance of alpha-keto-beta-methylvaleric acid, in THP-1 Cells (PMID 37001609)
- [[Adenosine Triphosphate co-treated with lipopolysaccharide, Escherichia coli O111 B4 co-treated with hydroxysafflor yellow A] affects carboxylic acid metabolic process] which results in increased abundance of alpha-ketoisocaproic acid, in THP-1 Cells (PMID 37001609)
- [[Adenosine Triphosphate co-treated with lipopolysaccharide, Escherichia coli O111 B4 co-treated with hydroxysafflor yellow A] affects carboxylic acid metabolic process] which results in increased abundance of malic acid, in THP-1 Cells (PMID 37001609)
- [[Adenosine Triphosphate co-treated with lipopolysaccharide, Escherichia coli O111 B4 co-treated with hydroxysafflor yellow A] affects carboxylic acid metabolic process] which results in increased abundance of Succinic Acid, in THP-1 Cells (PMID 37001609)
- aspalathin inhibits the reaction [lipopolysaccharide, Escherichia coli O111 B4 results in increased cell-cell adhesion], in Human Umbilical Vein Endothelial Cells (PMID 25655391)
- lipopolysaccharide, Escherichia coli O111 B4 results in increased cell-cell adhesion, in HL-60 Cells (PMID 27183587)
- lipopolysaccharide, Escherichia coli O111 B4 results in increased cell-cell adhesion, in Human Umbilical Vein Endothelial Cells (PMID 25655391)
- nothofagin inhibits the reaction [lipopolysaccharide, Escherichia coli O111 B4 results in increased cell-cell adhesion], in Human Umbilical Vein Endothelial Cells (PMID 25655391)
- TLR4 protein affects the reaction [lipopolysaccharide, Escherichia coli O111 B4 results in increased cell-cell adhesion], in HL-60 Cells (PMID 27183587)
- lipopolysaccharide, Escherichia coli O111 B4 results in increased cell-cell adhesion in response to extracellular stimulus, in Human Umbilical Vein Endothelial Cells (PMID 30753810)
- pelargonidin inhibits the reaction [lipopolysaccharide, Escherichia coli O111 B4 results in increased cell-cell adhesion in response to extracellular stimulus], in Human Umbilical Vein Endothelial Cells (PMID 30753810)
- lipopolysaccharide, Escherichia coli O111 B4 results in increased cell chemotaxis, in A549 Cells (PMID 32420661)
- lipopolysaccharide, Escherichia coli O111 B4 results in increased cell chemotaxis, in Lung, Cell Line, Tumor (PMID 32420661)
- mangiferin inhibits the reaction [lipopolysaccharide, Escherichia coli O111 B4 results in increased cell chemotaxis], in A549 Cells (PMID 32420661)
- mangiferin inhibits the reaction [lipopolysaccharide, Escherichia coli O111 B4 results in increased cell chemotaxis], in Lung, Cell Line, Tumor (PMID 32420661)
- [lipopolysaccharide, Escherichia coli O111 B4 co-treated with Tetradecanoylphorbol Acetate] results in decreased cell population proliferation, in Blood, Cell Line, Tumor (PMID 23680697)
- Egtazic Acid inhibits the reaction [lipopolysaccharide, Escherichia coli O111 B4 affects cellular calcium ion homeostasis], in Lung, Macrophages, Cells, Cultured, Intracellular Space (PMID 26467187)
- Egtazic Acid inhibits the reaction [[lipopolysaccharide, Escherichia coli O111 B4 affects cellular calcium ion homeostasis] which results in increased abundance of glyceryl 2-arachidonate], in Lung, Macrophages, Cells, Cultured, Intracellular Space (PMID 26467187)
- lipopolysaccharide, Escherichia coli O111 B4 affects cellular calcium ion homeostasis, in Lung, Macrophages, Cells, Cultured, Intracellular Space (PMID 26467187)
